# Protocadherin beta-14 (gene PCDHB14, UniProt Q9Y5E9, HMDBP07904, locus 5q31); also called PCDH-beta-14

Organism: Homo sapiens
Location: Cell membrane; Single-pass type I membrane protein
General function: Involved in calcium ion binding
Specific function: Potential calcium-dependent cell-adhesion protein. May be involved in the establishment and maintenance of specific neuronal connections in the brain
Domains: Cadherin (PF00028), Cadherin_2 (PF08266)

## Associated metabolites
Calcium

## Gene Ontology
Component: cell part; membrane; plasma membrane
Function: ion binding; cation binding; metal ion binding; binding; calcium ion binding
Process: cellular process; cell adhesion; cell-cell adhesion; homophilic cell adhesion

## References
PMID 15489334, PMID 10380929, PMID 11322959